Chang2011_MetabolicNetworkReconstruction_ChlamydomonasReinhardtii (BioModels MODEL1106200000): Cysteine metabolism
Organism: Chlamydomonas reinhardtii
14 reactions and 20 genes.

- H2O + L-Cystine → Ammonium + Pyruvate + Thiocysteine in the chloroplast. cystathionine beta-lyase, cystine (EC 4.4.1.1, 4.4.1.8, 4.4.1.), encoded by CRv4_Au5.s16.g6444.t1.
- H+ + Hydrogen sulfide + Ammonium + Pyruvate → L-Cysteine + H2O in the chloroplast. cystathionine beta-lyase (EC 4.4.1.1, 4.4.1.28, 4.4.1.8), encoded by CRv4_Au5.s16.g6444.t1.
- L-Cysteine + O2 → 3-Sulfino-L-alanine + H+ in the chloroplast. cysteine dioxygenase (EC 1.13.11.20), encoded by CRv4_Au5.s3.g10432.t1 or CRv4_Au5.s3.g10641.t1.
- 3-Sulfino-L-alanine + 2-Oxoglutarate → 3-Sulfinopyruvate + L-Glutamate in the chloroplast. aspartate aminotransferase, glutamate forming (EC 2.6.1.1), encoded by CRv4_Au5.s2.g8757.t1 or CRv4_Au5.s2.g9246.t1.
- 2-Oxoglutarate + L-Cysteate ⇌ 3-Sulfopyruvate + L-Glutamate in the chloroplast. aspartate aminotransferase, cysteate forming (EC 2.6.1.1), encoded by CRv4_Au5.s2.g8757.t1 or CRv4_Au5.s2.g9246.t1.
- L-Glutamate + Mercaptopyruvate → 2-Oxoglutarate + L-Cysteine in the chloroplast. aspartate aminotransferase, cysteine forming, mitochondria (EC 2.6.1.1, 2.6.1.3), encoded by CRv4_Au5.s2.g8757.t1 or CRv4_Au5.s2.g9246.t1 or CRv4_Au5.s6.g12556.t1.
- ATP + L-Cysteine + tRNA(Cys) → AMP + L-Cysteinyl-tRNA(Cys) + Diphosphate in the cytosol. cysteine---tRNA ligase, encoded by CRv4_Au5.s3.g10547.t1 or CRv4_Au5.s23.g9855.t1.
- Acetyl-CoA + L-Serine → O-Acetyl-L-serine + CoA in the chloroplast. serine O-acetyltransferase (EC 2.3.1.30), encoded by CRv4_Au5.s17.g7321.t1.
- O-Acetyl-L-serine + Hydrogen sulfide → Acetate + L-Cysteine in the chloroplast. cysteine synthase (EC 2.5.1.47, 2.5.1.65), encoded by CRv4_Au5.s16.g6345.t1 or CRv4_Au5.s16.g6764.t2 or CRv4_Au5.s3.g10608.t1 or CRv4_Au5.s8.g14815.t1.
- O-Acetyl-L-serine + Reduced thioredoxin + Thiosulfate → Acetate + L-Cysteine + H+ + HSO3- + Oxidized thioredoxin in the chloroplast. cysteine synthase, thioredoxin, encoded by (CRv4_Au5.s23.g9860.t1 and CRv4_Au5.s8.g14815.t1) or (CRv4_Au5.s23.g9860.t1 and CRv4_Au5.s16.g6345.t1) or (CRv4_Au5.s23.g9860.t1 and CRv4_Au5.s3.g10608.t1) or (CRv4_Au5.s23.g9860.t1 and CRv4_Au5.s16.g6764.t2) or (CRv4_Au5.s5.g12205.t1 and CRv4_Au5.s8.g14815.t1) or (CRv4_Au5.s5.g12205.t1 and CRv4_Au5.s16.g6345.t1) or (CRv4_Au5.s5.g12205.t1 and CRv4_Au5.s3.g10608.t1) or (CRv4_Au5.s5.g12205.t1 and CRv4_Au5.s16.g6764.t2) or (CRv4_Au5.s5.g12205.t2 and CRv4_Au5.s8.g14815.t1) or (CRv4_Au5.s5.g12205.t2 and CRv4_Au5.s16.g6345.t1) or (CRv4_Au5.s5.g12205.t2 and CRv4_Au5.s3.g10608.t1) or (CRv4_Au5.s5.g12205.t2 and CRv4_Au5.s16.g6764.t2) or (CRv4_Au5.s14.g5492.t1 and CRv4_Au5.s8.g14815.t1) or (CRv4_Au5.s14.g5492.t1 and CRv4_Au5.s16.g6345.t1) or (CRv4_Au5.s14.g5492.t1 and CRv4_Au5.s3.g10608.t1) or (CRv4_Au5.s14.g5492.t1 and CRv4_Au5.s16.g6764.t2) or (CRv4_Au5.s10.g563.t1 and CRv4_Au5.s8.g14815.t1) or (CRv4_Au5.s10.g563.t1 and CRv4_Au5.s16.g6345.t1) or (CRv 4_Au5.s10.g563.t1 and CRv4_Au5.s3.g10608.t1) or (CRv4_Au5.s10.g563.t1 and CRv4_Au5.s16.g6764.t2).
- Acetyl-CoA + L-Serine → O-Acetyl-L-serine + CoA in the mitochondria. serine O-acetyltransferase, mitochondria (EC 2.3.1.30), encoded by CRv4_Au5.s17.g7321.t1.
- 2-Oxoglutarate + L-Cysteate ⇌ 3-Sulfopyruvate + L-Glutamate in the mitochondria. aspartate aminotransferase, cysteate forming, mitochondria, encoded by CRv4_Au5.s2.g8757.t1 or CRv4_Au5.s2.g9246.t1 or CRv4_Au5.s6.g12556.t1.
- L-Glutamate + Mercaptopyruvate → 2-Oxoglutarate + L-Cysteine in the mitochondria. aspartate aminotransferase, cysteine forming (EC 2.6.1.1, 2.6.1.3), encoded by CRv4_Au5.s2.g8757.t1 or CRv4_Au5.s2.g9246.t1.
- 3-Sulfino-L-alanine + 2-Oxoglutarate → 3-Sulfinopyruvate + L-Glutamate in the mitochondria. aspartate aminotransferase, glutamate forming, mitochondria (EC 2.6.1.1), encoded by CRv4_Au5.s2.g8757.t1 or CRv4_Au5.s2.g9246.t1 or CRv4_Au5.s6.g12556.t1.

Genes: CRv4_Au5.s2.g8757.t1, CRv4_Au5.s2.g9246.t1, CRv4_Au5.s6.g12556.t1, CRv4_Au5.s16.g6444.t1, CRv4_Au5.s3.g10432.t1, CRv4_Au5.s3.g10641.t1, CRv4_Au5.s16.g6345.t1, CRv4_Au5.s16.g6764.t2, CRv4_Au5.s3.g10608.t1, CRv4_Au5.s8.g14815.t1, CRv4_Au5.s23.g9860.t1, CRv4_Au5.s5.g12205.t1, CRv4_Au5.s5.g12205.t2, CRv4_Au5.s14.g5492.t1, CRv4_Au5.s10.g563.t1, CRv, 4_Au5.s10.g563.t1, CRv4_Au5.s3.g10547.t1, CRv4_Au5.s23.g9855.t1, CRv4_Au5.s17.g7321.t1